Pathway: UDP-N-acetyl-alpha-D-glucosamine biosynthesis
Organism: Clostridium botulinum (strain Loch Maree / Type A3)

Class: Nucleotide-sugar biosynthesis

Sub-pathway: N-acetyl-alpha-D-glucosamine 1-phosphate from alpha-D-glucosamine 6-phosphate (route II)
Step 2 of 2: Bifunctional protein GlmU, gene glmU (CLK_3014), UniProt B1KTE7, EC 2.7.7.23, 2.3.1.157
  alpha-D-glucosamine 1-phosphate + acetyl-CoA = N-acetyl-alpha-D-glucosamine 1-phosphate + CoA + H(+) [RHEA:13725]
  N-acetyl-alpha-D-glucosamine 1-phosphate + UTP + H(+) = UDP-N-acetyl-alpha-D-glucosamine + diphosphate [RHEA:13509]
  Cofactors: Mg(2+)
  Location: Cytoplasm
  Function: Catalyzes the last two sequential reactions in the de novo biosynthetic pathway for UDP-N-acetylglucosamine (UDP-GlcNAc). The C-terminal domain catalyzes the transfer of acetyl group from acetyl coenzyme A to glucosamine-1-phosphate (GlcN-1-P) to produce N-acetylglucosamine-1-phosphate (GlcNAc-1-P), which is converted into UDP-GlcNAc by the transfer of uridine 5-monophosphate (from uridine 5-triphosphate), a reaction catalyzed by the N-terminal domain.
  Evidence for the pathway: by sequence model

Sub-pathway: UDP-N-acetyl-alpha-D-glucosamine from N-acetyl-alpha-D-glucosamine 1-phosphate
Step 1 of 1: Bifunctional protein GlmU, gene glmU (CLK_3014), UniProt B1KTE7, EC 2.7.7.23, 2.3.1.157
  alpha-D-glucosamine 1-phosphate + acetyl-CoA = N-acetyl-alpha-D-glucosamine 1-phosphate + CoA + H(+) [RHEA:13725]
  N-acetyl-alpha-D-glucosamine 1-phosphate + UTP + H(+) = UDP-N-acetyl-alpha-D-glucosamine + diphosphate [RHEA:13509]
  Cofactors: Mg(2+)
  Location: Cytoplasm
  Function: Catalyzes the last two sequential reactions in the de novo biosynthetic pathway for UDP-N-acetylglucosamine (UDP-GlcNAc). The C-terminal domain catalyzes the transfer of acetyl group from acetyl coenzyme A to glucosamine-1-phosphate (GlcN-1-P) to produce N-acetylglucosamine-1-phosphate (GlcNAc-1-P), which is converted into UDP-GlcNAc by the transfer of uridine 5-monophosphate (from uridine 5-triphosphate), a reaction catalyzed by the N-terminal domain.
  Evidence for the pathway: by sequence model
